Subunit: PDGFA
Organism: Homo sapiens

Complexes listed under this subunit:
- Platelet-derived growth factor AA complex: PDGFA x6 [ComplexPortal, PDB; PMID 14755292, 15207811; PDB:3mjk]